# hypothetical protein (PA2909); also called cbiJ

Organism: Pseudomonas aeruginosa PAO1
Location: Cytoplasmic
General function: oxidation-reduction process, cobalamin biosynthetic process
Specific function: precorrin-6A reductase activity

## Gene Ontology
Function: precorrin-6A reductase activity
Process: oxidation-reduction process; cobalamin biosynthetic process